Curated chemical-gene interactions, Comparative Toxicogenomics Database
Organism: Rattus norvegicus

Interactions in context:
- ELOVL5 protein results in increased metabolism of the compound (PMID 16790840)
- ELOVL6 protein affects the abundance of the compound (PMID 23180365)
- [pirinixic acid results in increased activity of PPARA protein] which affects the abundance of the compound (PMID 19617640)

Effects on cell and tissue processes:
- [Fat Substitutes results in decreased fatty acid homeostasis] which results in decreased abundance of the compound, in Corpus Striatum (PMID 33359558)

Compound: Fatty Acids, Monounsaturated (MeSH D005229)
